Automatic matches of the figure's words to Homo sapiens gene names (unchecked): FAAP24, FANCM, PALB2, FAAP100, RAD51, BRCA2, UBE2T, FANCD2, FANCI, SLX4, ERCC4, MUS81, REV1
Automatic matches of the figure's words to Mus musculus gene names (unchecked): Faap24, Fancm, fa, Palb2, Faap100, Rad51, Brca2, Ube2t, Fancd2, Fanci, Slx4, Ercc4, Mus81, Rev1

Caption: Interstrand crosslink (ICL) stalled replication forks are recognized by FANCM and its binding partner FAAP24, allowing for precise localization of the FA core complex to damaged chromatin. The FA core complex, a multimeric ubiquitin ligase, is comprised of at least 8 subunits including FANCA, FANCB, FANCC, FANCE, FANCF, FANCG, FANCL and FAAP100. Once bound to the FANCM/FAAP24 docking platform, FANCL of the core complex associates with E2-conjugating ligase UBE2T (FANCT) to monoubiquitinate a heterodimer of FANCD2 and FANCI (FANCD2-I). Ubiquitination of FANCD2-I triggers assembly of the downstream ICL repairosome, with recruitment of SLX4 (FANCP), activating various endonucleases, including ERCC4 (FANCQ), MUS81, and SLX1. Cleavage at ICL sites by these enzymes separates the DNA strands, to which the FA core complex recruits REV1, REV3, and REV7 (FANCV) to form the translesion synthesis polymerase complex (REV1–pol ζ). Pol ζ bypasses the ICL, with the nascent strand re-establishing one of the original DNA duplexes. The double-stranded break of the remaining damaged duplex is then repaired via homologous recombination. First, BRCA2 (FANCD1) and its binding partner PALB2 (FANCN) localize to the break. BRCA2 initiates the homologous strand exchange process by recruiting recombinase RAD51 (FANCR), which facilitates invasion of the cleaved strand into the intact sister chromatid. This RAD51-guided recombination filament searches for and identifies the complementary sister sequence upon which repair synthesis and ligation are completed.
Paper: Treatment of Fanconi Anemia-Associated Head and Neck Cancer: Opportunities to Improve Outcomes. Rex H. Lee, et al. Clin Cancer Res. ;27(19):5168-5187. PMC8626541, F1
Pathway figure: FA-BRCA Pathway
